xanthine(out) + Na(+)(out) = xanthine(in) + Na(+)(in)
Rhea reaction RHEA:76291

Left side:
- xanthine [9H-xanthine] (outside): CHEBI:17712; formula C5H4N4O2, charge 0; SMILES O=c1[nH]c(=O)c2nc[nH]c2[nH]1
- Na(+) [sodium(1+)] (outside): CHEBI:29101; formula Na, charge 1; SMILES [Na+]
Right side:
- xanthine [9H-xanthine] (inside): CHEBI:17712; formula C5H4N4O2, charge 0; SMILES O=c1[nH]c(=O)c2nc[nH]c2[nH]1
- Na(+) [sodium(1+)] (inside): CHEBI:29101; formula Na, charge 1; SMILES [Na+]
Reaction SMILES (left to right): O=C1NC(=O)C2=C(NC=N2)N1.[Na+]>>O=C1NC(=O)C2=C(NC=N2)N1.[Na+]
Status: approved, transport across a membrane, chemically balanced.

Literature: PMID:20042597
